A KEGG ortholog group

[Reactions catalysed]
- Protein lysine + 2-Oxoglutarate + Oxygen <=> Procollagen 5-hydroxy-L-lysine + Succinate + CO2 (R03376)
- UDP-alpha-D-galactose + Procollagen 5-hydroxy-L-lysine <=> UDP + 5-(D-Galactosyloxy)-L-lysine-procollagen (R03380)
- UDP-glucose + 5-(D-Galactosyloxy)-L-lysine-procollagen <=> UDP + 1,2-D-Glucosyl-5-D-(galactosyloxy)-L-lysine-procollagen (R04491)

[Pathways]
- Lysine degradation (map00310)
- Other types of O-glycan biosynthesis (map00514)
- Metabolic pathways (map01100)

[Diseases]
- Lysyl hydroxylase 3 deficiency (H01192)

[Functional classification]
- KEGG Orthology (KO) > Brite Hierarchies > Protein families: metabolism > Glycosyltransferases
- Enzymes > 1. Oxidoreductases > 1.14  Acting on paired donors, with incorporation or reduction of molecular oxygen > 1.14.11  With 2-oxoglutarate as one donor, and incorporation of one atom of oxygen into each donor > 1.14.11.4  procollagen-lysine 5-dioxygenase
- Enzymes > 2. Transferases > 2.4  Glycosyltransferases > 2.4.1  Hexosyltransferases > 2.4.1.50  procollagen galactosyltransferase
- Enzymes > 2. Transferases > 2.4  Glycosyltransferases > 2.4.1  Hexosyltransferases > 2.4.1.66  procollagen glucosyltransferase
- Glycosyltransferases > O-Glycan biosynthesis > O-linked Gal type
- Glycosyltransferase reactions [br08203.html] > Galactosyltransferase reactions

The ortholog described above: lysyl hydroxylase/galactosyltransferase/glucosyltransferase
KEGG ortholog K13646
Symbol: PLOD3
EC: 1.14.11.4, 2.4.1.50, 2.4.1.66

[Genes in model organisms]
- Homo sapiens (human): PLOD3
- Mus musculus (house mouse): Plod3
- Rattus norvegicus (rat): Plod3
- Danio rerio (zebrafish): plod3

[Cross-references]
- GO: 0008475 0050211 0033823

[References]
- Valtavaara M et al. Primary structure, tissue distribution, and chromosomal localization of a novel isoform of lysyl hydroxylase (lysyl hydroxylase 3) J Biol Chem 273:12881-6 (1998) PMID:9582318
- Ruotsalainen H et al. Glycosylation catalyzed by lysyl hydroxylase 3 is essential for basement membranes. J Cell Sci 119:625-35 (2006) doi:10.1242/jcs.02780
